gadAX
Escherichia coli K-12 MG1655, RegulonDB 14.5

Location: 3663890-3667580, reverse strand
Promoter sequences: the transcription start is the capital letter

Genes in order:
1. gadA (b3517): glutamate decarboxylase A
2. gadX (b3516): DNA-binding transcriptional dual regulator GadX
3. gadW (b3515): DNA-binding transcriptional dual regulator GadW

Transcription units:
- gadX, gadW, from promoter gadXp (sigma38), start -29 from gadX, sequence tttaaatttatttatcaatcaatttgacttaagagggcggcgtgctacattaataaacagTaatatgtttatgtaatatta; activated by GadX, PhoB-phosphorylated, GadE, GadY; repressed by FNR, H-NS, GadW, RutR; ends at a mapped terminator. Strong evidence, PMID 12730179, 18808381.
- gadW, from promoter gadWp1, start -33 from gadW, sequence atctggcagtttttgcgctaagaaacagtctggcatcatttcattagtatactgaaattgAaataatcgcagtatgaaata; activated by YdeO; ends at a mapped terminator. Strong evidence, PMID 18808381, 23274360, 19767843.
- gadW, from promoter gadWp2, start -163 from gadW, sequence gaaataagatcagccatttttttataaacataagctatacgctgtgcgaaaatatattcgTgctgcatttacttattatca; activated by PhoP-phosphorylated, SdiA; repressed by H-NS, GadX, GadW; ends at a mapped terminator. Strong evidence, PMID 18808381, 20126629, 21571995, 23274360, 19767843.
- gadX, from promoter gadXp (sigma38), start -29 from gadX, sequence tttaaatttatttatcaatcaatttgacttaagagggcggcgtgctacattaataaacagTaatatgtttatgtaatatta; activated by GadX, PhoB-phosphorylated, GadE, ppGpp; repressed by FNR, H-NS, GadW, RutR; ends at a mapped terminator. Strong evidence, PMID 11976288, 31540875, 20209085.
- gadA, gadX, from promoter gadAp2 (sigma38), start -27 from gadA, sequence tatttaaattaagcctgtaatgccttgcttccattgcggataaatcctacttttttattgCcttcaaataaatttaaggag; activated by ppGpp, GadW, GadX, AdiY, GadRcs, ArcA-phosphorylated; repressed by TorR-Pasp, GadW, RcsB-phosphorylated, Fis, H-NS, CRP-cyclic-AMP, FNR; ends at a mapped terminator. Strong evidence, PMID 11976288, 12867478, 17919280, 15795232, 20470880, 17185552, 21571995, 12657059, 22056927, 23274360, 19767843.
- gadA, gadX, from promoter gadAp (sigma70), start -27 from gadA, sequence tatttaaattaagcctgtaatgccttgcttccattgcggataaatcctacttttttattgCcttcaaataaatttaaggag; activated by AdiY, GadX, GadW, ArcA-phosphorylated, GadRcs; repressed by RcsB-phosphorylated, GadW, TorR-Pasp, FNR, CRP-cyclic-AMP, H-NS, Fis; ends at a mapped terminator. Strong evidence, PMID 11976288, 12867478, 17919280, 38319100, 15795232, 20470880, 17185552, 21571995, 12657059, 22056927, 23274360, 19767843.
